MNXR187453: citrate-lyase deacetylase

Reaction: acetate (MNXM26) = CITRATE-LYASE (MNXM730566) + H2O (WATER)
Not balanced or not checked.
EC numbers: 3.1.2.16 (citrate-lyase deacetylase)

The same reaction in each source database:
- ModelSEED rxn47457: H2O + CITRATE-LYASE = Acetate + H+
